Organism: Neisseria gonorrhoeae (strain ATCC 700825 / FA 1090)

Sub-pathway: 3-deoxy-D-manno-octulosonate from D-ribulose 5-phosphate
Step 2 of 3: 2-dehydro-3-deoxyphosphooctonate aldolase, gene kdsA (NGO_0619), UniProt Q5F8Z0, EC 2.5.1.55
  D-arabinose 5-phosphate + phosphoenolpyruvate + H2O = 3-deoxy-alpha-D-manno-2-octulosonate-8-phosphate + phosphate [RHEA:14053]
  Location: Cytoplasm
  Evidence for the pathway: by sequence model

Pathway: 3-deoxy-D-manno-octulosonate biosynthesis (carbohydrate biosynthesis) in Neisseria gonorrhoeae (strain ATCC 700825 / FA 1090).
